4-phospho-L-aspartyl-tRNA(Asn) + NH4(+) = L-asparaginyl-tRNA(Asn) + phosphate + H(+)
Rhea reaction RHEA:57920 (part 1 of 3)

Left side:
- 4-phospho-L-aspartyl-tRNA(Asn): GENERIC:15033; reactive part 3'-(4-phosphooxy-L-aspartate)adenylyl group (CHEBI:142450)
- NH4(+) [ammonium]: CHEBI:28938; formula H4N, charge 1; SMILES [NH4+]
Right side:
- L-asparaginyl-tRNA(Asn): GENERIC:9674; reactive part 3'-(L-asparaginyl)adenylyl group (CHEBI:78515)
- phosphate [hydrogenphosphate]: CHEBI:43474; formula HO4P, charge -2; SMILES O=P([O-])([O-])O
- H(+) [hydron]: CHEBI:15378; formula H, charge 1; SMILES [H+]
Reaction SMILES (left to right): *P(=O)([O-])OC[C@H]1O[C@@H](N2C=NC3=C2N=CN=C3N)[C@H](O)[C@@H]1OC(=O)[C@@H](N)CC(=O)OP(=O)([O-])[O-].[H][N+]([H])([H])[H]>>*P(=O)([O-])OC[C@H]1O[C@@H](N2C=NC3=C2N=CN=C3N)[C@H](O)[C@@H]1OC(=O)[C@@H](N)CC(N)=O.O=P([O-])([O-])O.[H+]
Status: approved, chemically balanced.
Comment: RHEA:57920 part of RHEA:14513

Enzymes curated in Swiss-Prot (564 proteins, 562 organisms):
- Acaryochloris marina (strain MBIC 11017): gatB, Aspartyl/glutamyl-tRNA(Asn/Gln) amidotransferase subunit B (B0BZQ6; by sequence model)
- Acidiphilium cryptum (strain JF-5): gatB, Aspartyl/glutamyl-tRNA(Asn/Gln) amidotransferase subunit B (A5FWV7; by sequence model)
- Acinetobacter baylyi (strain ATCC 33305 / BD413 / ADP1): gatB, Aspartyl/glutamyl-tRNA(Asn/Gln) amidotransferase subunit B (Q6FDY4; by sequence model)
- Aeropyrum pernix (strain ATCC 700893 / DSM 11879 / JCM 9820 / NBRC 100138 / K1): gatB, Aspartyl/glutamyl-tRNA(Asn/Gln) amidotransferase subunit B (Q9YB79; by sequence model)
- Afipia carboxidovorans (strain ATCC 49405 / DSM 1227 / KCTC 32145 / OM5) (Oligotropha carboxidovorans): gatB, Aspartyl/glutamyl-tRNA(Asn/Gln) amidotransferase subunit B (B6JFW6; by sequence model)
- Agathobacter rectalis (strain ATCC 33656 / DSM 3377 / JCM 17463 / KCTC 5835 / VPI 0990) (Eubacterium rectale): gatB, Aspartyl/glutamyl-tRNA(Asn/Gln) amidotransferase subunit B (C4ZHC0; by sequence model)
- Agrobacterium fabrum (strain C58 / ATCC 33970) (Agrobacterium tumefaciens (strain C58)): gatB, Aspartyl/glutamyl-tRNA(Asn/Gln) amidotransferase subunit B (Q8UFS3; by sequence model)
- Albidiferax ferrireducens (strain ATCC BAA-621 / DSM 15236 / T118) (Rhodoferax ferrireducens): gatB, Aspartyl/glutamyl-tRNA(Asn/Gln) amidotransferase subunit B (Q21RH8; by sequence model)
- Alcanivorax borkumensis (strain ATCC 700651 / DSM 11573 / NCIMB 13689 / SK2): gatB, Aspartyl/glutamyl-tRNA(Asn/Gln) amidotransferase subunit B (Q0VS73; by sequence model)
- Alkalilimnicola ehrlichii (strain ATCC BAA-1101 / DSM 17681 / MLHE-1): gatB, Aspartyl/glutamyl-tRNA(Asn/Gln) amidotransferase subunit B (Q0ACB6; by sequence model)
- Anaeromyxobacter dehalogenans (strain 2CP-C): gatB, Aspartyl/glutamyl-tRNA(Asn/Gln) amidotransferase subunit B (Q2IH95; by sequence model)
- Anaeromyxobacter dehalogenans (strain ATCC BAA-258 / DSM 21875 / 2CP-1): gatB, Aspartyl/glutamyl-tRNA(Asn/Gln) amidotransferase subunit B (B8JBQ0; by sequence model)
- Anaeromyxobacter sp. (strain Fw109-5): gatB, Aspartyl/glutamyl-tRNA(Asn/Gln) amidotransferase subunit B (A7HIG8; by sequence model)
- Anaeromyxobacter sp. (strain K): gatB, Aspartyl/glutamyl-tRNA(Asn/Gln) amidotransferase subunit B (B4UIV0; by sequence model)
- Anaplasma marginale (strain Florida): gatB, Aspartyl/glutamyl-tRNA(Asn/Gln) amidotransferase subunit B (B9KI71; by sequence model)
- Anaplasma marginale (strain St. Maries): gatB, Aspartyl/glutamyl-tRNA(Asn/Gln) amidotransferase subunit B (Q5PB50; by sequence model)
- Anaplasma phagocytophilum (strain HZ): gatB, Aspartyl/glutamyl-tRNA(Asn/Gln) amidotransferase subunit B (Q2GKN0; by sequence model)
- Aquifex aeolicus (strain VF5): gatB, Aspartyl/glutamyl-tRNA(Asn/Gln) amidotransferase subunit B (O66766; by sequence model)
- Archaeoglobus fulgidus (strain ATCC 49558 / DSM 4304 / JCM 9628 / NBRC 100126 / VC-16): gatB, Aspartyl/glutamyl-tRNA(Asn/Gln) amidotransferase subunit B (O28164; by sequence model)
- Aromatoleum aromaticum (strain DSM 19018 / LMG 30748 / EbN1) (Azoarcus sp. (strain EbN1)): gatB, Aspartyl/glutamyl-tRNA(Asn/Gln) amidotransferase subunit B (Q5P4D1; by sequence model)
- Arthrobacter sp. (strain FB24): gatB, Aspartyl/glutamyl-tRNA(Asn/Gln) amidotransferase subunit B (A0JUI2; by sequence model)
- Azoarcus olearius: gatB, Aspartyl/glutamyl-tRNA(Asn/Gln) amidotransferase subunit B (A1K1T3; by sequence model)
- Azorhizobium caulinodans (strain ATCC 43989 / DSM 5975 / JCM 20966 / LMG 6465 / NBRC 14845 / NCIMB 13405 / ORS 571): gatB, Aspartyl/glutamyl-tRNA(Asn/Gln) amidotransferase subunit B (A8ICV0; by sequence model)
- Azotobacter vinelandii (strain DJ / ATCC BAA-1303): gatB, Aspartyl/glutamyl-tRNA(Asn/Gln) amidotransferase subunit B (C1DQ36; by sequence model)
- Bacillus anthracis: gatB, Aspartyl/glutamyl-tRNA(Asn/Gln) amidotransferase subunit B (Q81ZE7; by sequence model)
- Bacillus anthracis (strain A0248): gatB, Aspartyl/glutamyl-tRNA(Asn/Gln) amidotransferase subunit B (C3PBQ5; by sequence model)
- Bacillus anthracis (strain CDC 684 / NRRL 3495): gatB, Aspartyl/glutamyl-tRNA(Asn/Gln) amidotransferase subunit B (C3L560; by sequence model)
- Bacillus cereus (strain 03BB102): gatB, Aspartyl/glutamyl-tRNA(Asn/Gln) amidotransferase subunit B (C1EV89; by sequence model)
- Bacillus cereus (strain AH187): gatB, Aspartyl/glutamyl-tRNA(Asn/Gln) amidotransferase subunit B (B7HSY1; by sequence model)
- Bacillus cereus (strain AH820): gatB, Aspartyl/glutamyl-tRNA(Asn/Gln) amidotransferase subunit B (B7JMB3; by sequence model)
- Bacillus cereus (strain ATCC 10987 / NRS 248): gatB, Aspartyl/glutamyl-tRNA(Asn/Gln) amidotransferase subunit B (Q73EK7; by sequence model)
- Bacillus cereus (strain ATCC 14579 / DSM 31 / CCUG 7414 / JCM 2152 / NBRC 15305 / NCIMB 9373 / NCTC 2599 / NRRL B-3711): gatB, Aspartyl/glutamyl-tRNA(Asn/Gln) amidotransferase subunit B (Q81IN2; by sequence model)
- Bacillus cereus (strain B4264): gatB, Aspartyl/glutamyl-tRNA(Asn/Gln) amidotransferase subunit B (B7H4W3; by sequence model)
- Bacillus cereus (strain G9842): gatB, Aspartyl/glutamyl-tRNA(Asn/Gln) amidotransferase subunit B (B7IUY0; by sequence model)
- Bacillus cereus (strain Q1): gatB, Aspartyl/glutamyl-tRNA(Asn/Gln) amidotransferase subunit B (B9J1N1; by sequence model)
- Bacillus cereus (strain ZK / E33L): gatB, Aspartyl/glutamyl-tRNA(Asn/Gln) amidotransferase subunit B (Q63GQ9; by sequence model)
- Bacillus cytotoxicus (strain DSM 22905 / CIP 110041 / 391-98 / NVH 391-98): gatB, Aspartyl/glutamyl-tRNA(Asn/Gln) amidotransferase subunit B (A7GKK4; by sequence model)
- Bacillus licheniformis (strain ATCC 14580 / DSM 13 / JCM 2505 / CCUG 7422 / NBRC 12200 / NCIMB 9375 / NCTC 10341 / NRRL NRS-1264 / Gibson 46): gatB, Aspartyl/glutamyl-tRNA(Asn/Gln) amidotransferase subunit B (Q65MP7; by sequence model)
- Bacillus mycoides (strain KBAB4) (Bacillus weihenstephanensis): gatB, Aspartyl/glutamyl-tRNA(Asn/Gln) amidotransferase subunit B (A9VRH8; by sequence model)
- Bacillus pumilus (strain SAFR-032): gatB, Aspartyl/glutamyl-tRNA(Asn/Gln) amidotransferase subunit B (A8FAS1; by sequence model)
- Bacillus subtilis (strain 168): gatB, Aspartyl/glutamyl-tRNA(Asn/Gln) amidotransferase subunit B (O30509; by sequence model)
- Bacillus thuringiensis (strain Al Hakam): gatB, Aspartyl/glutamyl-tRNA(Asn/Gln) amidotransferase subunit B (A0R922; by sequence model)
- Bacillus thuringiensis subsp. konkukian (strain 97-27): gatB, Aspartyl/glutamyl-tRNA(Asn/Gln) amidotransferase subunit B (Q6HP80; by sequence model)
- Bacillus velezensis (strain DSM 23117 / BGSC 10A6 / LMG 26770 / FZB42) (Bacillus amyloliquefaciens subsp. plantarum): gatB, Aspartyl/glutamyl-tRNA(Asn/Gln) amidotransferase subunit B (A7Z268; by sequence model)
- Bartonella bacilliformis (strain ATCC 35685 / KC583 / Herrer 020/F12,63): gatB, Aspartyl/glutamyl-tRNA(Asn/Gln) amidotransferase subunit B (A1USB4; by sequence model)
- Bartonella henselae (strain ATCC 49882 / DSM 28221 / CCUG 30454 / Houston 1) (Rochalimaea henselae): gatB, Aspartyl/glutamyl-tRNA(Asn/Gln) amidotransferase subunit B (Q6G3Y7; by sequence model)
- Bartonella quintana (strain Toulouse) (Rochalimaea quintana): gatB, Aspartyl/glutamyl-tRNA(Asn/Gln) amidotransferase subunit B (Q6FZK7; by sequence model)
- Bartonella tribocorum (strain DSM 28219 / CCUG 45778 / CIP 105476 / IBS 506): gatB, Aspartyl/glutamyl-tRNA(Asn/Gln) amidotransferase subunit B (A9ISC3; by sequence model)
- Bdellovibrio bacteriovorus (strain ATCC 15356 / DSM 50701 / NCIMB 9529 / HD100): gatB, Aspartyl/glutamyl-tRNA(Asn/Gln) amidotransferase subunit B (P61341; by sequence model)
- Beijerinckia indica subsp. indica (strain ATCC 9039 / DSM 1715 / NCIMB 8712): gatB, Aspartyl/glutamyl-tRNA(Asn/Gln) amidotransferase subunit B (B2IEA3; by sequence model)
- Bifidobacterium animalis subsp. lactis (strain AD011): gatB, Aspartyl/glutamyl-tRNA(Asn/Gln) amidotransferase subunit B (B8DSI2; by sequence model)
- Bifidobacterium longum (strain DJO10A): gatB, Aspartyl/glutamyl-tRNA(Asn/Gln) amidotransferase subunit B (B3DU31; by sequence model)
- Bifidobacterium longum (strain NCC 2705): gatB, Aspartyl/glutamyl-tRNA(Asn/Gln) amidotransferase subunit B (Q8G769; by sequence model)
- Bifidobacterium longum subsp. infantis (strain ATCC 15697 / DSM 20088 / JCM 1222 / NCTC 11817 / S12): gatB, Aspartyl/glutamyl-tRNA(Asn/Gln) amidotransferase subunit B (B7GTU7; by sequence model)
- Bordetella avium (strain 197N): gatB, Aspartyl/glutamyl-tRNA(Asn/Gln) amidotransferase subunit B (Q2KU71; by sequence model)
- Bordetella bronchiseptica (strain ATCC BAA-588 / NCTC 13252 / RB50) (Alcaligenes bronchisepticus): gatB, Aspartyl/glutamyl-tRNA(Asn/Gln) amidotransferase subunit B (Q7WEV0; by sequence model)
- Bordetella parapertussis (strain 12822 / ATCC BAA-587 / NCTC 13253): gatB, Aspartyl/glutamyl-tRNA(Asn/Gln) amidotransferase subunit B (Q7W3H6; by sequence model)
- Bordetella pertussis (strain Tohama I / ATCC BAA-589 / NCTC 13251): gatB, Aspartyl/glutamyl-tRNA(Asn/Gln) amidotransferase subunit B (Q7VSN3; by sequence model)
- Bordetella petrii (strain ATCC BAA-461 / DSM 12804 / CCUG 43448 / CIP 107267 / Se-1111R): gatB, Aspartyl/glutamyl-tRNA(Asn/Gln) amidotransferase subunit B (A9I0H0; by sequence model)
- Borrelia duttonii (strain Ly): gatB, Aspartyl/glutamyl-tRNA(Asn/Gln) amidotransferase subunit B (B5RLS6; by sequence model)
- Borrelia garinii subsp. bavariensis (strain ATCC BAA-2496 / DSM 23469 / PBi) (Borreliella bavariensis): gatB, Aspartyl/glutamyl-tRNA(Asn/Gln) amidotransferase subunit B (Q661S6; by sequence model)
- Borrelia hermsii (strain HS1 / DAH): gatB, Aspartyl/glutamyl-tRNA(Asn/Gln) amidotransferase subunit B (B2S048; by sequence model)
- Borrelia recurrentis (strain A1): gatB, Aspartyl/glutamyl-tRNA(Asn/Gln) amidotransferase subunit B (B5RRF5; by sequence model)
- Borrelia turicatae (strain 91E135): gatB, Aspartyl/glutamyl-tRNA(Asn/Gln) amidotransferase subunit B (A1QZD3; by sequence model)
- Borreliella afzelii (strain PKo) (Borrelia afzelii): gatB, Aspartyl/glutamyl-tRNA(Asn/Gln) amidotransferase subunit B (Q0SNH1; by sequence model)
- Borreliella burgdorferi (strain ATCC 35210 / DSM 4680 / CIP 102532 / B31) (Borrelia burgdorferi): gatB, Aspartyl/glutamyl-tRNA(Asn/Gln) amidotransferase subunit B (O51316; by sequence model)
- Borreliella burgdorferi (strain ZS7) (Borrelia burgdorferi): gatB, Aspartyl/glutamyl-tRNA(Asn/Gln) amidotransferase subunit B (B7J1R6; by sequence model)
- Brachyspira hyodysenteriae (strain ATCC 49526 / WA1): gatB, Aspartyl/glutamyl-tRNA(Asn/Gln) amidotransferase subunit B (C0R214; by sequence model)
- Bradyrhizobium diazoefficiens (strain JCM 10833 / BCRC 13528 / IAM 13628 / NBRC 14792 / USDA 110): gatB, Aspartyl/glutamyl-tRNA(Asn/Gln) amidotransferase subunit B (Q89K31; by sequence model)
- Bradyrhizobium sp. (strain BTAi1 / ATCC BAA-1182): gatB, Aspartyl/glutamyl-tRNA(Asn/Gln) amidotransferase subunit B (A5EKP2; by sequence model)
- Brevibacillus brevis (strain 47 / JCM 6285 / NBRC 100599): gatB, Aspartyl/glutamyl-tRNA(Asn/Gln) amidotransferase subunit B (C0Z4E5; by sequence model)
- Brucella abortus (strain 2308): gatB, Aspartyl/glutamyl-tRNA(Asn/Gln) amidotransferase subunit B (Q2YNL2; by sequence model)
- Brucella abortus (strain S19): gatB, Aspartyl/glutamyl-tRNA(Asn/Gln) amidotransferase subunit B (B2S5D2; by sequence model)
- Brucella abortus biovar 1 (strain 9-941): gatB, Aspartyl/glutamyl-tRNA(Asn/Gln) amidotransferase subunit B (Q57DK8; by sequence model)
- Brucella anthropi (strain ATCC 49188 / DSM 6882 / CCUG 24695 / JCM 21032 / LMG 3331 / NBRC 15819 / NCTC 12168 / Alc 37) (Ochrobactrum anthropi): gatB, Aspartyl/glutamyl-tRNA(Asn/Gln) amidotransferase subunit B (A6X191; by sequence model)
- Brucella canis (strain ATCC 23365 / NCTC 10854 / RM-666): gatB, Aspartyl/glutamyl-tRNA(Asn/Gln) amidotransferase subunit B (A9MAS2; by sequence model)
- Brucella melitensis biotype 1 (strain ATCC 23456 / CCUG 17765 / NCTC 10094 / 16M): gatB, Aspartyl/glutamyl-tRNA(Asn/Gln) amidotransferase subunit B (P64197; by sequence model)
- Brucella melitensis biotype 2 (strain ATCC 23457): gatB, Aspartyl/glutamyl-tRNA(Asn/Gln) amidotransferase subunit B (C0RIN3; by sequence model)
- Brucella ovis (strain ATCC 25840 / 63/290 / NCTC 10512): gatB, Aspartyl/glutamyl-tRNA(Asn/Gln) amidotransferase subunit B (A5VQ81; by sequence model)
- Brucella suis (strain ATCC 23445 / NCTC 10510): gatB, Aspartyl/glutamyl-tRNA(Asn/Gln) amidotransferase subunit B (B0CLM5; by sequence model)
- Brucella suis biovar 1 (strain 1330): gatB, Aspartyl/glutamyl-tRNA(Asn/Gln) amidotransferase subunit B (P64198; by sequence model)
- Burkholderia ambifaria (strain ATCC BAA-244 / DSM 16087 / CCUG 44356 / LMG 19182 / AMMD) (Burkholderia cepacia (strain AMMD)): gatB, Aspartyl/glutamyl-tRNA(Asn/Gln) amidotransferase subunit B (Q0BAV5; by sequence model)
- Burkholderia ambifaria (strain MC40-6): gatB, Aspartyl/glutamyl-tRNA(Asn/Gln) amidotransferase subunit B (B1YPV7; by sequence model)
- Burkholderia cenocepacia (strain ATCC BAA-245 / DSM 16553 / LMG 16656 / NCTC 13227 / J2315 / CF5610) (Burkholderia cepacia (strain J2315)): gatB, Aspartyl/glutamyl-tRNA(Asn/Gln) amidotransferase subunit B (B4E7X7; by sequence model)
- Burkholderia cenocepacia (strain HI2424): gatB, Aspartyl/glutamyl-tRNA(Asn/Gln) amidotransferase subunit B (A0KBH8; by sequence model)
- Burkholderia lata (strain ATCC 17760 / DSM 23089 / LMG 22485 / NCIMB 9086 / R18194 / 383): gatB, Aspartyl/glutamyl-tRNA(Asn/Gln) amidotransferase subunit B (Q39BW4; by sequence model)
- Burkholderia mallei (strain ATCC 23344): gatB, Aspartyl/glutamyl-tRNA(Asn/Gln) amidotransferase subunit B (Q62MR3; by sequence model)
- Burkholderia mallei (strain NCTC 10229): gatB, Aspartyl/glutamyl-tRNA(Asn/Gln) amidotransferase subunit B (A2S8J0; by sequence model)
- Burkholderia mallei (strain NCTC 10247): gatB, Aspartyl/glutamyl-tRNA(Asn/Gln) amidotransferase subunit B (A3MNR7; by sequence model)
- Burkholderia mallei (strain SAVP1): gatB, Aspartyl/glutamyl-tRNA(Asn/Gln) amidotransferase subunit B (A1V775; by sequence model)
- Burkholderia multivorans (strain ATCC 17616 / 249): gatB, Aspartyl/glutamyl-tRNA(Asn/Gln) amidotransferase subunit B (A9AC50; by sequence model)
- Burkholderia orbicola (strain AU 1054): gatB, Aspartyl/glutamyl-tRNA(Asn/Gln) amidotransferase subunit B (Q1BSL3; by sequence model)
- Burkholderia orbicola (strain MC0-3): gatB, Aspartyl/glutamyl-tRNA(Asn/Gln) amidotransferase subunit B (B1K0H6; by sequence model)
- Burkholderia pseudomallei (strain 1106a): gatB, Aspartyl/glutamyl-tRNA(Asn/Gln) amidotransferase subunit B (A3NQ46; by sequence model)
- Burkholderia pseudomallei (strain 1710b): gatB, Aspartyl/glutamyl-tRNA(Asn/Gln) amidotransferase subunit B (Q3JXC0; by sequence model)
- Burkholderia pseudomallei (strain 668): gatB, Aspartyl/glutamyl-tRNA(Asn/Gln) amidotransferase subunit B (A3N4F5; by sequence model)
- Burkholderia pseudomallei (strain K96243): gatB, Aspartyl/glutamyl-tRNA(Asn/Gln) amidotransferase subunit B (Q63YJ8; by sequence model)
- Burkholderia thailandensis (strain ATCC 700388 / DSM 13276 / CCUG 48851 / CIP 106301 / E264): gatB, Aspartyl/glutamyl-tRNA(Asn/Gln) amidotransferase subunit B (Q2T292; by sequence model)
- Burkholderia vietnamiensis (strain G4 / LMG 22486) (Burkholderia cepacia (strain R1808)): gatB, Aspartyl/glutamyl-tRNA(Asn/Gln) amidotransferase subunit B (A4JIS9; by sequence model)
- Caldanaerobacter subterraneus subsp. tengcongensis (strain DSM 15242 / JCM 11007 / NBRC 100824 / MB4) (Thermoanaerobacter tengcongensis): gatB, Aspartyl/glutamyl-tRNA(Asn/Gln) amidotransferase subunit B (Q8RC39; by sequence model)
- Caldicellulosiruptor bescii (strain ATCC BAA-1888 / DSM 6725 / KCTC 15123 / Z-1320) (Anaerocellum thermophilum): gatB, Aspartyl/glutamyl-tRNA(Asn/Gln) amidotransferase subunit B (B9MQ85; by sequence model)
- Caldicellulosiruptor saccharolyticus (strain ATCC 43494 / DSM 8903 / Tp8T 6331): gatB, Aspartyl/glutamyl-tRNA(Asn/Gln) amidotransferase subunit B (A4XHY9; by sequence model)
- Campylobacter curvus (strain 525.92): gatB, Aspartyl/glutamyl-tRNA(Asn/Gln) amidotransferase subunit B (A7GYS1; by sequence model)
- Campylobacter fetus subsp. fetus (strain 82-40): gatB, Aspartyl/glutamyl-tRNA(Asn/Gln) amidotransferase subunit B (A0RP16; by sequence model)
- Campylobacter hominis (strain ATCC BAA-381 / DSM 21671 / CCUG 45161 / LMG 19568 / NCTC 13146 / CH001A): gatB, Aspartyl/glutamyl-tRNA(Asn/Gln) amidotransferase subunit B (A7I1W4; by sequence model)
- Campylobacter jejuni (strain RM1221): gatB, Aspartyl/glutamyl-tRNA(Asn/Gln) amidotransferase subunit B (Q5HTR7; by sequence model)
- Campylobacter jejuni subsp. doylei (strain ATCC BAA-1458 / RM4099 / 269.97): gatB, Aspartyl/glutamyl-tRNA(Asn/Gln) amidotransferase subunit B (A7H2I0; by sequence model)
- Campylobacter jejuni subsp. jejuni serotype O:2 (strain ATCC 700819 / NCTC 11168): gatB, Aspartyl/glutamyl-tRNA(Asn/Gln) amidotransferase subunit B (Q9PN98; by sequence model)
- Campylobacter jejuni subsp. jejuni serotype O:23/36 (strain 81-176): gatB, Aspartyl/glutamyl-tRNA(Asn/Gln) amidotransferase subunit B (A1W0I1; by sequence model)
- Campylobacter jejuni subsp. jejuni serotype O:6 (strain 81116 / NCTC 11828): gatB, Aspartyl/glutamyl-tRNA(Asn/Gln) amidotransferase subunit B (A8FMQ3; by sequence model)
- Carboxydothermus hydrogenoformans (strain ATCC BAA-161 / DSM 6008 / Z-2901): gatB, Aspartyl/glutamyl-tRNA(Asn/Gln) amidotransferase subunit B (Q3AD35; by sequence model)
- Caulobacter vibrioides (strain ATCC 19089 / CIP 103742 / CB 15) (Caulobacter crescentus): gatB, Aspartyl/glutamyl-tRNA(Asn/Gln) amidotransferase subunit B (Q9A5L1; by sequence model)
- Cellvibrio japonicus (strain Ueda107) (Pseudomonas fluorescens subsp. cellulosa): gatB, Aspartyl/glutamyl-tRNA(Asn/Gln) amidotransferase subunit B (B3PC09; by sequence model)
- Cereibacter sphaeroides (strain ATCC 17023 / DSM 158 / JCM 6121 / CCUG 31486 / LMG 2827 / NBRC 12203 / NCIMB 8253 / ATH 2.4.1.) (Rhodobacter sphaeroides): gatB, Aspartyl/glutamyl-tRNA(Asn/Gln) amidotransferase subunit B (Q3J4Z8; by sequence model)
- Cereibacter sphaeroides (strain ATCC 17025 / ATH 2.4.3) (Rhodobacter sphaeroides): gatB, Aspartyl/glutamyl-tRNA(Asn/Gln) amidotransferase subunit B (A4WX55; by sequence model)
- Cereibacter sphaeroides (strain ATCC 17029 / ATH 2.4.9) (Rhodobacter sphaeroides): gatB, Aspartyl/glutamyl-tRNA(Asn/Gln) amidotransferase subunit B (A3PHJ3; by sequence model)
- Cereibacter sphaeroides (strain KD131 / KCTC 12085) (Rhodobacter sphaeroides): gatB, Aspartyl/glutamyl-tRNA(Asn/Gln) amidotransferase subunit B (B9KMT6; by sequence model)
- Chelativorans sp. (strain BNC1): gatB, Aspartyl/glutamyl-tRNA(Asn/Gln) amidotransferase subunit B (Q11HL0; by sequence model)
- Chlamydia abortus (strain DSM 27085 / S26/3) (Chlamydophila abortus): gatB, Aspartyl/glutamyl-tRNA(Asn/Gln) amidotransferase subunit B (Q5L6I8; by sequence model)
- Chlamydia caviae (strain ATCC VR-813 / DSM 19441 / 03DC25 / GPIC) (Chlamydophila caviae): gatB, Aspartyl/glutamyl-tRNA(Asn/Gln) amidotransferase subunit B (Q823W6; by sequence model)
- Chlamydia felis (strain Fe/C-56) (Chlamydophila felis): gatB, Aspartyl/glutamyl-tRNA(Asn/Gln) amidotransferase subunit B (Q253Q2; by sequence model)
- Chlamydia muridarum (strain MoPn / Nigg): gatB, Aspartyl/glutamyl-tRNA(Asn/Gln) amidotransferase subunit B (Q9PL36; by sequence model)
- Chlamydia pneumoniae (Chlamydophila pneumoniae): gatB, Aspartyl/glutamyl-tRNA(Asn/Gln) amidotransferase subunit B (Q9Z9G6; by sequence model)
- Chlamydia trachomatis serovar A (strain ATCC VR-571B / DSM 19440 / HAR-13): gatB, Aspartyl/glutamyl-tRNA(Asn/Gln) amidotransferase subunit B (Q3KN18; by sequence model)
- Chlamydia trachomatis serovar D (strain ATCC VR-885 / DSM 19411 / UW-3/Cx): gatB, Aspartyl/glutamyl-tRNA(Asn/Gln) amidotransferase subunit B (O84007; by sequence model)
- Chlamydia trachomatis serovar L2 (strain ATCC VR-902B / DSM 19102 / 434/Bu): gatB, Aspartyl/glutamyl-tRNA(Asn/Gln) amidotransferase subunit B (B0B9B1; by sequence model)
- Chlamydia trachomatis serovar L2b (strain UCH-1/proctitis): gatB, Aspartyl/glutamyl-tRNA(Asn/Gln) amidotransferase subunit B (B0BAZ0; by sequence model)
- Chlorobaculum parvum (strain DSM 263 / NCIMB 8327) (Chlorobium vibrioforme subsp. thiosulfatophilum): gatB, Aspartyl/glutamyl-tRNA(Asn/Gln) amidotransferase subunit B (B3QRD6; by sequence model)
- Chlorobaculum tepidum (strain ATCC 49652 / DSM 12025 / NBRC 103806 / TLS) (Chlorobium tepidum): gatB, Aspartyl/glutamyl-tRNA(Asn/Gln) amidotransferase subunit B (Q8KAE8; by sequence model)
- Chlorobium chlorochromatii (strain CaD3): gatB, Aspartyl/glutamyl-tRNA(Asn/Gln) amidotransferase subunit B (Q3APF2; by sequence model)
- Chlorobium limicola (strain DSM 245 / NBRC 103803 / 6330): gatB, Aspartyl/glutamyl-tRNA(Asn/Gln) amidotransferase subunit B (B3EHE8; by sequence model)
- Chlorobium luteolum (strain DSM 273 / BCRC 81028 / 2530) (Pelodictyon luteolum): gatB, Aspartyl/glutamyl-tRNA(Asn/Gln) amidotransferase subunit B (Q3B6H8; by sequence model)
- Chlorobium phaeobacteroides (strain BS1): gatB, Aspartyl/glutamyl-tRNA(Asn/Gln) amidotransferase subunit B (B3EP77; by sequence model)
- Chlorobium phaeobacteroides (strain DSM 266 / SMG 266 / 2430): gatB, Aspartyl/glutamyl-tRNA(Asn/Gln) amidotransferase subunit B (A1BJ58; by sequence model)
- Chloroherpeton thalassium (strain ATCC 35110 / GB-78): gatB, Aspartyl/glutamyl-tRNA(Asn/Gln) amidotransferase subunit B (B3QTR8; by sequence model)
- Chromobacterium violaceum (strain ATCC 12472 / DSM 30191 / JCM 1249 / CCUG 213 / NBRC 12614 / NCIMB 9131 / NCTC 9757 / MK): gatB, Aspartyl/glutamyl-tRNA(Asn/Gln) amidotransferase subunit B (Q7NPY8; by sequence model)
- Citrifermentans bemidjiense (strain ATCC BAA-1014 / DSM 16622 / JCM 12645 / Bem) (Geobacter bemidjiensis): gatB, Aspartyl/glutamyl-tRNA(Asn/Gln) amidotransferase subunit B (B5ED20; by sequence model)
- Clavibacter michiganensis subsp. michiganensis (strain NCPPB 382): gatB, Aspartyl/glutamyl-tRNA(Asn/Gln) amidotransferase subunit B (A5CQV0; by sequence model)
- Clavibacter sepedonicus (Clavibacter michiganensis subsp. sepedonicus): gatB, Aspartyl/glutamyl-tRNA(Asn/Gln) amidotransferase subunit B (B0RGB2; by sequence model)
- Clostridium acetobutylicum (strain ATCC 824 / DSM 792 / JCM 1419 / IAM 19013 / LMG 5710 / NBRC 13948 / NRRL B-527 / VKM B-1787 / 2291 / W): gatB2, Aspartyl/glutamyl-tRNA(Asn/Gln) amidotransferase subunit B-2 (Q97EX9; by sequence model); gatB1, Aspartyl/glutamyl-tRNA(Asn/Gln) amidotransferase subunit B-1 (Q97FQ8; by sequence model)
- Clostridium beijerinckii (strain ATCC 51743 / NCIMB 8052) (Clostridium acetobutylicum): gatB, Aspartyl/glutamyl-tRNA(Asn/Gln) amidotransferase subunit B (A6LVB6; by sequence model)
- Clostridium botulinum (strain 657 / Type Ba4): gatB, Aspartyl/glutamyl-tRNA(Asn/Gln) amidotransferase subunit B (C3KU96; by sequence model)
- Clostridium botulinum (strain ATCC 19397 / Type A): gatB, Aspartyl/glutamyl-tRNA(Asn/Gln) amidotransferase subunit B (A7FYL2; by sequence model)
- Clostridium botulinum (strain Alaska E43 / Type E3): gatB, Aspartyl/glutamyl-tRNA(Asn/Gln) amidotransferase subunit B (B2UZ27; by sequence model)
- Clostridium botulinum (strain Eklund 17B / Type B): gatB, Aspartyl/glutamyl-tRNA(Asn/Gln) amidotransferase subunit B (B2TJ00; by sequence model)
- Clostridium botulinum (strain Hall / ATCC 3502 / NCTC 13319 / Type A): gatB, Aspartyl/glutamyl-tRNA(Asn/Gln) amidotransferase subunit B (A5I6Z2; by sequence model)
- Clostridium botulinum (strain Kyoto / Type A2): gatB, Aspartyl/glutamyl-tRNA(Asn/Gln) amidotransferase subunit B (C1FLD8; by sequence model)
- Clostridium botulinum (strain Langeland / NCTC 10281 / Type F): gatB, Aspartyl/glutamyl-tRNA(Asn/Gln) amidotransferase subunit B (A7GIK1; by sequence model)
- Clostridium botulinum (strain Loch Maree / Type A3): gatB, Aspartyl/glutamyl-tRNA(Asn/Gln) amidotransferase subunit B (B1L1G8; by sequence model)
- Clostridium botulinum (strain Okra / Type B1): gatB, Aspartyl/glutamyl-tRNA(Asn/Gln) amidotransferase subunit B (B1INF6; by sequence model)
- Clostridium kluyveri (strain ATCC 8527 / DSM 555 / NBRC 12016 / NCIMB 10680 / K1): gatB, Aspartyl/glutamyl-tRNA(Asn/Gln) amidotransferase subunit B (A5N2W5; by sequence model)
- Clostridium kluyveri (strain NBRC 12016): gatB, Aspartyl/glutamyl-tRNA(Asn/Gln) amidotransferase subunit B (B9DWL7; by sequence model)
- Clostridium novyi (strain NT): gatB, Aspartyl/glutamyl-tRNA(Asn/Gln) amidotransferase subunit B (A0Q2P9; by sequence model)
- Clostridium tetani (strain Massachusetts / E88): gatB, Aspartyl/glutamyl-tRNA(Asn/Gln) amidotransferase subunit B (Q891I2; by sequence model)
- Coprothermobacter proteolyticus (strain ATCC 35245 / DSM 5265 / OCM 4 / BT): gatB, Aspartyl/glutamyl-tRNA(Asn/Gln) amidotransferase subunit B (B5Y6U9; by sequence model)
- Corynebacterium diphtheriae (strain ATCC 700971 / NCTC 13129 / Biotype gravis): gatB, Aspartyl/glutamyl-tRNA(Asn/Gln) amidotransferase subunit B (P61342; by sequence model)
- Corynebacterium efficiens (strain DSM 44549 / YS-314 / AJ 12310 / JCM 11189 / NBRC 100395): gatB, Aspartyl/glutamyl-tRNA(Asn/Gln) amidotransferase subunit B (Q8FPY5; by sequence model)
- Corynebacterium glutamicum (strain ATCC 13032 / DSM 20300 / JCM 1318 / BCRC 11384 / CCUG 27702 / LMG 3730 / NBRC 12168 / NCIMB 10025 / NRRL B-2784 / 534): gatB, Aspartyl/glutamyl-tRNA(Asn/Gln) amidotransferase subunit B (Q8NR05; by sequence model)
- Corynebacterium glutamicum (strain R): gatB, Aspartyl/glutamyl-tRNA(Asn/Gln) amidotransferase subunit B (A4QDM0; by sequence model)
- Corynebacterium jeikeium (strain K411): gatB, Aspartyl/glutamyl-tRNA(Asn/Gln) amidotransferase subunit B (Q4JUN0; by sequence model)
- Coxiella burnetii (strain CbuG_Q212) (Coxiella burnetii (strain Q212)): gatB, Aspartyl/glutamyl-tRNA(Asn/Gln) amidotransferase subunit B (B6IZ24; by sequence model)
- Coxiella burnetii (strain CbuK_Q154) (Coxiella burnetii (strain Q154)): gatB, Aspartyl/glutamyl-tRNA(Asn/Gln) amidotransferase subunit B (B6J4H6; by sequence model)
- Coxiella burnetii (strain Dugway 5J108-111): gatB, Aspartyl/glutamyl-tRNA(Asn/Gln) amidotransferase subunit B (A9KBI1; by sequence model)
- Coxiella burnetii (strain RSA 331 / Henzerling II): gatB, Aspartyl/glutamyl-tRNA(Asn/Gln) amidotransferase subunit B (A9N8Z5; by sequence model)
- Coxiella burnetii (strain RSA 493 / Nine Mile phase I): gatB, Aspartyl/glutamyl-tRNA(Asn/Gln) amidotransferase subunit B (Q83BM8; by sequence model)
- Crocosphaera subtropica (strain ATCC 51142 / BH68) (Cyanothece sp. (strain ATCC 51142)): gatB, Aspartyl/glutamyl-tRNA(Asn/Gln) amidotransferase subunit B (B1WYK7; by sequence model)
- Cupriavidus metallidurans (strain ATCC 43123 / DSM 2839 / NBRC 102507 / CH34) (Ralstonia metallidurans): gatB, Aspartyl/glutamyl-tRNA(Asn/Gln) amidotransferase subunit B (Q1LSE4; by sequence model)
- Cupriavidus necator (strain ATCC 17699 / DSM 428 / KCTC 22496 / NCIMB 10442 / H16 / Stanier 337) (Ralstonia eutropha): gatB, Aspartyl/glutamyl-tRNA(Asn/Gln) amidotransferase subunit B (Q0KFG1; by sequence model)
- Cupriavidus pinatubonensis (strain JMP 134 / LMG 1197) (Cupriavidus necator (strain JMP 134)): gatB, Aspartyl/glutamyl-tRNA(Asn/Gln) amidotransferase subunit B (Q477I0; by sequence model)
- Cupriavidus taiwanensis (strain DSM 17343 / BCRC 17206 / CCUG 44338 / CIP 107171 / LMG 19424 / R1) (Ralstonia taiwanensis (strain LMG 19424)): gatB, Aspartyl/glutamyl-tRNA(Asn/Gln) amidotransferase subunit B (B2AG22; by sequence model)
- Cutibacterium acnes (strain DSM 16379 / KPA171202) (Propionibacterium acnes): gatB, Aspartyl/glutamyl-tRNA(Asn/Gln) amidotransferase subunit B (Q6A8P4; by sequence model)
- Dechloromonas aromatica (strain RCB): gatB, Aspartyl/glutamyl-tRNA(Asn/Gln) amidotransferase subunit B (Q47JV2; by sequence model)
- Dehalococcoides mccartyi (strain ATCC BAA-2266 / KCTC 15142 / 195) (Dehalococcoides ethenogenes (strain 195)): gatB, Aspartyl/glutamyl-tRNA(Asn/Gln) amidotransferase subunit B (Q3Z6A1; by sequence model)
- Dehalococcoides mccartyi (strain CBDB1): gatB, Aspartyl/glutamyl-tRNA(Asn/Gln) amidotransferase subunit B (Q3ZW41; by sequence model)
- Deinococcus deserti (strain DSM 17065 / CIP 109153 / LMG 22923 / VCD115): gatB, Aspartyl/glutamyl-tRNA(Asn/Gln) amidotransferase subunit B (C1CZY8; by sequence model)
- Deinococcus radiodurans (strain ATCC 13939 / DSM 20539 / JCM 16871 / CCUG 27074 / LMG 4051 / NBRC 15346 / NCIMB 9279 / VKM B-1422 / R1): gatB, Aspartyl/glutamyl-tRNA(Asn/Gln) amidotransferase subunit B (Q9RRD7; by sequence model)
- Desulfatibacillum aliphaticivorans: gatB, Aspartyl/glutamyl-tRNA(Asn/Gln) amidotransferase subunit B (B8FJV3; by sequence model)
- Desulfotalea psychrophila (strain LSv54 / DSM 12343): gatB, Aspartyl/glutamyl-tRNA(Asn/Gln) amidotransferase subunit B (Q6AQD0; by sequence model)
- Desulfovibrio desulfuricans (strain ATCC 27774 / DSM 6949 / MB): gatB, Aspartyl/glutamyl-tRNA(Asn/Gln) amidotransferase subunit B (B8J0A8; by sequence model)
- Dichelobacter nodosus (strain VCS1703A): gatB, Aspartyl/glutamyl-tRNA(Asn/Gln) amidotransferase subunit B (A5EW27; by sequence model)
- Dinoroseobacter shibae (strain DSM 16493 / NCIMB 14021 / DFL 12): gatB, Aspartyl/glutamyl-tRNA(Asn/Gln) amidotransferase subunit B (A8LI95; by sequence model)
- Ectopseudomonas mendocina (strain ymp) (Pseudomonas mendocina): gatB, Aspartyl/glutamyl-tRNA(Asn/Gln) amidotransferase subunit B (A4XQK5; by sequence model)
- Ehrlichia canis (strain Jake): gatB, Aspartyl/glutamyl-tRNA(Asn/Gln) amidotransferase subunit B (Q3YSJ0; by sequence model)
- Ehrlichia chaffeensis (strain ATCC CRL-10679 / Arkansas): gatB, Aspartyl/glutamyl-tRNA(Asn/Gln) amidotransferase subunit B (Q2GG24; by sequence model)
- Ehrlichia ruminantium (strain Gardel): gatB, Aspartyl/glutamyl-tRNA(Asn/Gln) amidotransferase subunit B (Q5FHD2; by sequence model)
- Ehrlichia ruminantium (strain Welgevonden): gatB, Aspartyl/glutamyl-tRNA(Asn/Gln) amidotransferase subunit B (Q5HBP2; by sequence model)
- Ehrlichia sennetsu (strain ATCC VR-367 / Miyayama) (Neorickettsia sennetsu): gatB, Aspartyl/glutamyl-tRNA(Asn/Gln) amidotransferase subunit B (Q2GEW1; by sequence model)
